Organism: Arabidopsis thaliana

Ligands in cell-cell communication lists:
- AT4G37810: listed by PlantPhoneDB; from STRING
- CHAL: listed by PlantPhoneDB; from STRING
- CLL1: listed by PlantPhoneDB; from STRING
- CLL2: listed by PlantPhoneDB; from STRING
- EPF1 (Protein EPIDERMAL PATTERNING FACTOR 1): listed by PlantPhoneDB; from STRING; from literature
- EPF2 (Protein EPIDERMAL PATTERNING FACTOR 2): listed by PlantPhoneDB; from STRING; from literature
- SDD1: listed by PlantPhoneDB; from STRING
- STOMAGEN: listed by PlantPhoneDB; from STRING

Receptor: ERL2
Protein name: LRR receptor-like serine/threonine-protein kinase ERL2